Organism: Xanthomonas campestris pv. campestris (strain ATCC 33913 / DSM 3586 / NCPPB 528 / LMG 568 / P 25)

Sub-pathway: 7,8-dihydroneopterin triphosphate from GTP
Step 1 of 1: GTP cyclohydrolase 1, gene folE (XCC4166), UniProt Q8P3B0, EC 3.5.4.16
  GTP + H2O = 7,8-dihydroneopterin 3'-triphosphate + formate + H(+) [RHEA:17473]
  Evidence for the pathway: by sequence model
Step 1 of 1: GTP cyclohydrolase FolE2, gene folE2 (XCC1764), UniProt Q8P9T3, EC 3.5.4.16
  GTP + H2O = 7,8-dihydroneopterin 3'-triphosphate + formate + H(+) [RHEA:17473]
  Function: Converts GTP to 7,8-dihydroneopterin triphosphate.
  Evidence for the pathway: by sequence model

Pathway: 7,8-dihydroneopterin triphosphate biosynthesis (cofactor biosynthesis) in Xanthomonas campestris pv. campestris (strain ATCC 33913 / DSM 3586 / NCPPB 528 / LMG 568 / P 25).
